Signaling by EGFR in Cancer (SBML model, repository LucaSforza/sbml2sim) (part 2 of 2)

Organism: Homo sapiens
Annotated as: Reactome R-HSA-1643713

The pathway "Signaling by EGFR in Cancer" shows signaling by constitutively active EGFR cancer variants in the context of "Signaling by EGFR", allowing users to compare cancer events with the wild-type EGFR events. Red lines emphasize cancer related events and physical entities, while wild-type entities and events are shaded. Please refer to "Signaling by Ligand-Responsive EGFR Variants in Cancer", "Signaling by EGFRvIII in Cancer" and "Signaling by Overexpressed Wild-Type EGFR in Cancer" for detailed pathway summations.

7. Covalent tyrosine kinase inhibitors bind and inhibit wild-type EGF:EGFR dimers: EGF-like ligands:EGFR dimer [plasma membrane] [plasma membrane] + 2 Covalent EGFR tyrosine kinase inhibitors [cytosol] [cytosol] => EGF-like ligands:EGFR Dimer:Covalent EGFR TKIs [plasma membrane] [plasma membrane]
   Reactome R-HSA-1225978, DOID:162, PMID 20033049
   Covalent (irreversible) TKIs, pelitinib, WZ4002, HKI-272, canertinib and afatinib, inhibit the wild-type EGFR through formation of the covalent bond with the cysteine residue C397.
8. Binding of SHC1 to p-5Y-EGFRvIII: p-5Y-EGFRvIII mutant dimer [plasma membrane] [plasma membrane] + SHC1 [cytosol] [cytosol] => p-5Y-EGFRvIII:SHC1 [plasma membrane] [plasma membrane]
   Reactome R-HSA-5637766, DOID:162, PMID 17372273, PMID 16969069, PMID 17646646
   SHC1 (Src homology 2 domain-containing transforming protein) is known to bind two phosphorylated tyrosine docking sites of EGFR: Y1148 and Y1173 (corresponding to Y1172 and Y1197 when counting from the first amino acid of EGFR precursor, before the cleavage of the 24-amino acid signal peptide at the N-terminus takes place). Phosphorylation of Y1173 tyrosine residue was directly demonstrated in EGFRvIII mutant (Han et al. 2006, Grandal et al. 2007) as well as the phosphorylation of Y1148 (Huang et al. 2007). Binding of SHC1 to EGFRvIII cancer mutant has not been tested but SHC1 is assumed to bind EGFRvIII in the same way it binds wild-type EGFR.
9. Dissociation of phosphorylated PLC-gamma 1 from p-EGFRvIII mutant: p-5Y-EGFRvIII:p-Y771,Y783,Y1254-PLCG1 [plasma membrane] [plasma membrane] => p-4Y-PLCG1 [plasma membrane] [plasma membrane] + p-5Y-EGFRvIII mutant dimer [plasma membrane] [plasma membrane]
   Reactome R-HSA-5637800, DOID:162, PMID 17372273, PMID 10579907
   Once phosphorylated, PLC-gamma 1 is expected to dissociate from phosphorylated EGFRvIII cancer mutant and induce downstream signaling in the same way it does when activated by the wild-type EGFR. However, except for the phosphorylation of PLCG1 binding site in EGFRvIII (Grandal et al. 2007), other events involved in activation of PLCG1 signaling have not been studied in cells expressing EGFRvIII.
10. Spontaneous dimerization of ligand-responsive EGFR mutants: 2 Ligand-responsive EGFR mutants:HSP90:CDC37 [plasma membrane] [plasma membrane] => Ligand-responsive EGFR mutants dimer [plasma membrane] [plasma membrane]
   Reactome R-HSA-1220614, DOID:162, PMID 16777603, PMID 16187797, PMID 17349580, PMID 19560417
   EGFR ligand-responsive mutants dimerize spontaneously, without ligand binding, although ligand binding ability is preserved. This was experimentally demonstrated for EFGR L858R mutant and is presumed to happen in other constitutively active EGFR kinase domain mutants and EGFR extracellular domain point mutants.
11. Phosphorylation of PLC-gamma 1 by p-EGFRvIII mutant: 4 ATP [cytosol] [cytosol] + p-5Y-EGFRvIII:PLCG1 [plasma membrane] [plasma membrane] => 4 ADP [cytosol] [cytosol] + p-5Y-EGFRvIII:p-Y771,Y783,Y1254-PLCG1 [plasma membrane] [plasma membrane]
   catalyst: p-5Y-EGFRvIII:PLCG1 [plasma membrane] [plasma membrane]
   Reactome R-HSA-5637795, GO:0004713, EC 2.7.10.2, DOID:162, PMID 2472219, PMID 1689311
   Once recruited, PLC-gamma 1 is assumed to be phosphorylated by EGFRvIII cancer mutant in the same way it is phosphorylated by the wild-type EGFR (Meisenhelder et al. 1989, Wahl et al. 1990).
12. Phosphorylation of SHC1 by ligand-responsive p-6Y-EGFR mutants: 2 ATP [cytosol] [cytosol] + Ligand-responsive p-6Y-EGFR mutants:SHC1 [plasma membrane] [plasma membrane] => 2 ADP [cytosol] [cytosol] + Ligand-responsive p-6Y-EGFR mutants:p-Y349,350-SHC1 [plasma membrane] [plasma membrane]
   catalyst: Ligand-responsive p-6Y-EGFR mutants:SHC1 [plasma membrane] [plasma membrane]
   Reactome R-HSA-1225952, GO:0004713, EC 2.7.10.2, DOID:162, PMID 16187797
   Constitutive phosphorylation of SHC1 was directly demonstrated in cells expressing EGFR L858R mutant (Greulich et al. 2005). Other EGFR cancer mutants were not directly tested for their ability to phosphorylate SHC1, but are assumed to interact with SHC1 in the same way as the wild-type EGFR protein.
13. SOS-mediated nucleotide exchange of RAS (mediated by GRB2:SOS1 in complex with phosphorylated SHC1 and p-EGFRvIII): p21 RAS:GDP [plasma membrane] [plasma membrane] + GTP [cytosol] [cytosol] => p21 RAS:GTP [plasma membrane] [plasma membrane] + GDP [cytosol] [cytosol]
   catalyst: p-5Y-EGFRvIII:p-Y349,Y350-SHC1:GRB2:SOS1 [plasma membrane] [plasma membrane]
   Reactome R-HSA-5637808, GO:0005085, DOID:162, PMID 8530489
   SOS1 is the guanine nucleotide exchange factor (GEF) for RAS. SOS1, recruited by GRB2 bound to p-SHC1:p-EGFRvIII mutant, is assumed to activate RAS nucleotide exchange from the inactive form (bound to GDP) to an active form (bound to GTP). Although this reaction has not been shown to occur directly for EGFRvIII cancer mutant, activation of RAF/MAP kinase cascade has been demonstrated in cells expressing EGFRvIII (Montgomery et al. 1995).
14. Binding of ligand-responsive EGFR mutants to chaperoning proteins HSP90 and CDC37: 2 CDC37 [cytosol] [cytosol] + Ligand-responsive EGFR mutants [plasma membrane] [plasma membrane] + 2 HSP90 [cytosol] [cytosol] => Ligand-responsive EGFR mutants:HSP90:CDC37 [plasma membrane] [plasma membrane]
   Reactome R-HSA-1218833, DOID:162, PMID 16024644, PMID 16849543, PMID 14718169
   EGFR kinase domain mutants need continuous association with HSP90 chaperone protein for proper functioning. CDC37 is a co-chaperone of HSP90 that acts as a scaffold and regulator of interaction between HSP90 and its protein kinase clients. CDC37 binds a protein kinase through its N-terminal domain and HSP90 through its C-terminal domain, arresting ATP-ase activity of HSP90 and enabling the loading of a client kinase. CDC37 is frequently over-expressed in cancers involving mutant kinases and acts as an oncogene (reviewed by Gray Jr. et al. 2008). Association of EGFR extracellular domain point mutants with HSP90 chaperone has not been tested.
15. Conversion of PIP2 to PIP3 by PI3K bound to phosphorylated EGFRvIII: ATP [cytosol] [cytosol] + PI(4,5)P2 [plasma membrane] [plasma membrane] => PI(3,4,5)P3 [plasma membrane] [plasma membrane] + ADP [cytosol] [cytosol]
   catalyst: p-5Y-EGFRvIII:GRB2:GAB1:PI3K [plasma membrane] [plasma membrane]
   Reactome R-HSA-5637801, GO:0046934, EC 2.7.1.153, DOID:162, PMID 12944901, PMID 15077177
   The kinase activity of PI3K mediates the phosphorylation of PIP2 to form PIP3. It is assumed that EGFRvIII cancer mutant induces PI3K/AKT signaling in a manner similar to wild-type EGFR. Accordingly, activation of PI3K/AKT signaling cascade has been demonstrated in cells expressing EGFRvIII (Lammering et al. 2003, Li et al. 2004)
16. Binding of GRB2:GAB1 complex to ligand-responsive p-6Y-EGFR mutants: GRB2:GAB1 [cytosol] [cytosol] + Ligand-responsive p-6Y-EGFR mutant dimers [plasma membrane] [plasma membrane] => Ligand-responsive p-6Y-EGFR mutants:GRB2:GAB1 [plasma membrane] [plasma membrane]
   Reactome R-HSA-1226016, DOID:162, PMID 15284455, PMID 16187797, PMID 17177598, PMID 16953218, PMID 15118073, PMID 16849543
   Direct binding of GRB2:GAB1 complex to phosphorylated homodimers of EGFR cancer mutants has not been tested. This complex is recruted to EGFR via GRB2 binding to phosphorylated tyrosine residues Y1068 and Y1086 (corresponding to Y1092 and Y1110, respectively, when counting from the first amino acid of the EGFR precursor, prior to cleavage of the 24-amino acid signal peptide at the N-terminus). Phosphorylation of Y1068 (i.e. Y1092) has been directly demonstrated in the following EGFR cancer mutants: EGFR L858R mutant (Sordella et al. 2004, Lynch et al. 2004, Greulich et al. 2005, Yang et al. 2006, Choi et al. 2007); EGFR G719S mutant (Greulich et al. 2005, Choi et al. 2007); EGFR L747_P753insS mutant (Sordella et al. 2004, Lynch et al. 2004, Choi et al. 2007); EGFR L747_A750delinsP (Greulic
17. Phosphorylation of SHC1 by p-5Y-EGFRvIII: 2 ATP [cytosol] [cytosol] + p-5Y-EGFRvIII:SHC1 [plasma membrane] [plasma membrane] => p-5Y-EGFRvIII:p-Y349,Y350-SHC1 [plasma membrane] [plasma membrane] + 2 ADP [cytosol] [cytosol]
   catalyst: p-5Y-EGFRvIII:SHC1 [plasma membrane] [plasma membrane]
   Reactome R-HSA-5637796, GO:0004713, EC 2.7.10.2, DOID:162, PMID 8036006, PMID 7535773
   EGFRvIII cancer mutant was not directly tested for its ability to phosphorylate SHC1, but is assumed to interact with SHC1 in the same way as the wild-type EGFR protein (Soler et al. 1994, VanderKuur et al. 1995).
18. PLCG1 binds to ligand-responsive p-6Y-EGFR mutants: PLCG1 [plasma membrane] [plasma membrane] + Ligand-responsive p-6Y-EGFR mutant dimers [plasma membrane] [plasma membrane] => Ligand-responsive p-6Y-EGFR mutants:PLCG1 [plasma membrane] [plasma membrane]
   Reactome R-HSA-1247841, DOID:162, PMID 15284455, PMID 17712310, PMID 16953218, PMID 16187797, PMID 17177598
   Tyrosine residue Y992 (corresponding to Y1016 when counting from the first amino acid of the EGFR precursor, prior to cleavage of the 24-amino acid signal peptide at the N-terminus), a docking site for PLC-gamma 1 (PLCG1), is phosphorylated in EGFR cancer mutants and expected to recruit PLC-gamma 1 in the same way as the wild-type EGFR receptor. Phosphorylation of Y992 (corresponding to Y1016 when counting from the first amino acid of the EGFR precursor, prior to cleavage of the 24-amino acid signal peptide at the N-terminus) has been directly demonstrated for the following EGFR cancer mutants: EGFR L858R mutant (Sordella et al. 2004, Choi et al. 2007); EGFR G719S mutant (Choi et al. 2007); EGFR L747_P753delinsS mutant (Sordella et al. 2004, Choi et ak, 2007); EGFR L861Q mutant (Choi et al
19. Trans-autophosphorylation of EGFRvIII mutant dimers: 10 ATP [cytosol] [cytosol] + EGFRvIII mutant dimer [plasma membrane] [plasma membrane] => 10 ADP [cytosol] [cytosol] + p-5Y-EGFRvIII mutant dimer [plasma membrane] [plasma membrane]
   catalyst: EGFRvIII mutant dimer [plasma membrane] [plasma membrane]
   Reactome R-HSA-1248655, GO:0004713, EC 2.7.10.2, DOID:162, PMID 16969069, PMID 17646646
   Upon dimerization, EGFRvIII mutants trans-autophosphorylate on tyrosine residues Y1016 i.e. Y992 in the mature protein, Y1092 i.e. Y1068 in the mature protein, Y1110 i.e. Y0186 in the mature protein, Y1172 i.e. Y1148 in the mature protein and Y1197 i.e. Y1173 in the mature protein, while the tyrosine residue Y1069 i.e. Y1045 in the mature protein, a docking site for CBL, remains either unphosphorylated or hypophosphorylated, allowing EGFRvIII to activate downstream signaling cascades while escaping downregulation.
20. Binding of GRB2:SOS1 complex to phosphorylated EGFRvIII: GRB2-1:SOS1 [cytosol] [cytosol] + p-5Y-EGFRvIII mutant dimer [plasma membrane] [plasma membrane] => p-5Y-EGFRvIII:GRB2:SOS1 [plasma membrane] [plasma membrane]
   Reactome R-HSA-5637770, DOID:162, PMID 17646646
   Direct binding of GRB2:SOS1 complex to phosphorylated homodimers of EGFRvIII cancer mutant has not been tested. GRB2 binds to phosphorylated tyrosine residues Y1068 and Y1086 (corresponding to Y1092 and Y1110, respectively, when counting from the first amino acid of the EGFR precursor, prior to cleavage of the 24-amino acid signal peptide at the N-terminus). Phosphorylation of Y1068 (i.e. Y1092) has been directly demonstrated in EGFRvIII mutant (Huang et al. 2007).
21. Phosphorylation of PLCG1 by ligand-responsive p-6Y-EGFR mutants: Ligand-responsive p-6Y-EGFR mutants:PLCG1 [plasma membrane] [plasma membrane] + 4 ATP [cytosol] [cytosol] => Ligand-responsive p-6Y-EGFR mutants:p-Y472,771,783,1254-PLCG1 [plasma membrane] [plasma membrane] + 4 ADP [cytosol] [cytosol]
   catalyst: Ligand-responsive p-6Y-EGFR mutants:PLCG1 [plasma membrane] [plasma membrane]
   Reactome R-HSA-1247844, GO:0004713, EC 2.7.10.2, DOID:162, PMID 2472219, PMID 1689311
   Once recruited, PLC-gamma 1 is assumed to be phosphorylated by EGFR cancer mutants in the same way it is phosphorylated by the wild-type EGFR.
22. Dissociation of phosphorylated PLCG1 from ligand-responsive p-6Y-EGFR mutants: Ligand-responsive p-6Y-EGFR mutants:p-Y472,771,783,1254-PLCG1 [plasma membrane] [plasma membrane] => p-4Y-PLCG1 [plasma membrane] [plasma membrane] + Ligand-responsive p-6Y-EGFR mutant dimers [plasma membrane] [plasma membrane]
   Reactome R-HSA-1247842, DOID:162, PMID 15284455
   Once phosphorylated, PLC-gamma 1 is expected to dissociate from phosphorylated EGFR cancer mutants and induce downstream signaling in the same way it does when activated by the wild-type EGFR. However, except for the phosphorylation of PLCG1 binding site in EGFR cancer mutants, other events involved in activation of PLCG1 signaling have not been studied in cells expressing EGFR cancer mutants.
23. Inefficient ubiquitination of ligand-responsive p-6Y-EGFR mutants by p-Y371-CBL: 2 Ub [cytosol] [cytosol] + Ligand-responsive p-6Y-EGFR mutants:p-Y371-CBL [plasma membrane] [plasma membrane] => (nothing)
   catalyst: Ligand-responsive p-6Y-EGFR mutants:p-Y371-CBL [plasma membrane] [plasma membrane]
   inhibitor: Ligand-responsive p-6Y-EGFR mutants:CBL [plasma membrane] [plasma membrane]
   Reactome R-HSA-1225956, GO:0061630, DOID:162, PMID 17699773, PMID 16849543
   Phosphorylated CBL does not ubiquitinate EGFR kinase domain mutants efficiently, which enables mutant proteins to escape degradation. There are indications that phosphorylated CBL shows decreased affinity for EGFR kinase domain mutants compared to wild-type EGFR proteins, and quickly dissociates, before ubiquitination is completed. This decreased affinity may be due to altered structure of EGFR kinase domain mutants or to the presence of the chaperone protein HSP90 in complex with the mutant protein. Weaker afinity for phosphorylated CBL was directly demonstrated for EGFR L858R mutant (Yang et al. 2006), and poor ubiquitination inspite of CBL binding was shown for EGFR L858R and EGFR E746_A750del mutants (Yang et al. 2006, Padron et al. 2007). Association of HSP90 with active dimers of pho
24. Phosphorylated SHC1 in complex with p-5Y-EGFRvIII recruits GRB2:SOS1 complex: p-5Y-EGFRvIII:p-Y349,Y350-SHC1 [plasma membrane] [plasma membrane] + GRB2-1:SOS1 [cytosol] [cytosol] => p-5Y-EGFRvIII:p-Y349,Y350-SHC1:GRB2:SOS1 [plasma membrane] [plasma membrane]
   Reactome R-HSA-5637798, DOID:162, PMID 8493579
   Recruitment of GRB2:SOS1 complex by SHC1 bound to phosphorylated dimers of EGFRvIII cancer mutant has not been directly tested, but is assumed to happen in the same way it happens with the SHC1 bound to the phosphorylated homodimer of wild-type EGFR (Chardin et al. 1993).
25. Binding of EGF to ligand-responsive EGFR mutants: EGF [extracellular region] [extracellular region] + Ligand-responsive EGFR mutants:HSP90:CDC37 [plasma membrane] [plasma membrane] => EGF:Ligand-responsive EGFR mutants:HSP90:CDC37 [plasma membrane] [plasma membrane]
   Reactome R-HSA-1220612, DOID:162, PMID 16187797, PMID 17177598
   Ligand-responsive EGFR mutants are able to bind EGF and exhibit increased activity in the presence of EGF.
26. SOS-mediated nucleotide exchange of RAS (mediated by GRB2:SOS1 in complex with phosphorylated SHC1 and ligand-responsive p-6Y-EGFR mutants): p21 RAS:GDP [plasma membrane] [plasma membrane] + GTP [cytosol] [cytosol] => p21 RAS:GTP [plasma membrane] [plasma membrane] + GDP [cytosol] [cytosol]
   catalyst: Ligand responsive p-6Y-EGFR mutants:p-Y349,350-SHC1:GRB2:SOS1 [plasma membrane] [plasma membrane]
   Reactome R-HSA-1225957, GO:0005085, DOID:162, PMID 15284455, PMID 16024644, PMID 15118125
   SOS1 is the guanine nucleotide exchange factor (GEF) for RAS. SOS1, recruited by GRB2 bound to p-SHC1:p-EGFR mutants, is assumed to activate RAS nucleotide exchange from the inactive form (bound to GDP) to an active form (bound to GTP). Although this reaction has not been shown to occur directly for EGFR cancer mutants, activation of RAF/MAP kinase cascade, through detection of phosphorylated ERK1/2, has been demonstrated in cells expressing EGFR L858R mutant (Sordella et al. 2004, Paez et al. 2004, Shimamura et al. 2005), EGFR E746_A750 mutant (Sordella et al. 2004, Shimamura et al. 2005), EGFR L747_P753delinS mutant (Sordella et al. 2004), and EGFR E746_A750del;T790M double mutant (Shimamura et al. 2005).
27. Binding of GRB2:GAB1 complex to p-EGFRvIII mutant: GRB2:GAB1 [cytosol] [cytosol] + p-5Y-EGFRvIII mutant dimer [plasma membrane] [plasma membrane] => p-5Y-EGFRvIII:GRB2:GAB1 [plasma membrane] [plasma membrane]
   Reactome R-HSA-5637764, DOID:162, PMID 17646646
   Direct binding of the GRB2:GAB1 complex to phosphorylated homodimers of EGFRvIII cancer mutant has not been tested. This complex is recruted to EGFR via GRB2 binding to phosphorylated tyrosine residues Y1068 and Y1086 (corresponding to Y1092 and Y1110, respectively, when counting from the first amino acid of the EGFR precursor, prior to cleavage of the 24-amino acid signal peptide at the N-terminus). Phosphorylation of Y1068 (i.e. Y1092) has been directly demonstrated in EGFRvIII mutant (Huang et al. 2007).
28. HSP90 is inactivated by binding to benzaquinoid ansamycins: 2 Benzoquinoid ansamycins [cytosol] [cytosol] + HSP90 [cytosol] [cytosol] => HSP90:Benzoquinoid ansamycins [cytosol] [cytosol]
   Reactome R-HSA-1218824, DOID:162, PMID 9108479
   Benzoquinoid ansamycins (geldanamycin, herbimycin, and geldanamycin derivatives 17-AAG, 17-DMAG and IPI-504) are antitumor antibiotics that inactivate HSP90 by binding to its substrate-binding pocket.
29. Phosphorylated SHC1 in complex with ligand-responsive p-6Y-EGFR mutants recruits GRB2:SOS1 complex: GRB2-1:SOS1 [cytosol] [cytosol] + Ligand-responsive p-6Y-EGFR mutants:p-Y349,350-SHC1 [plasma membrane] [plasma membrane] => Ligand responsive p-6Y-EGFR mutants:p-Y349,350-SHC1:GRB2:SOS1 [plasma membrane] [plasma membrane]
   Reactome R-HSA-1225961, DOID:162, PMID 8493579, PMID 15284455
   Recruitment of GRB2:SOS1 complex by SHC1 bound to phosphorylated dimers of EGFR cancer mutants has not been directly tested, but is assumed to happen in the same way it happens with the SHC1 bound to the phosphorylated homodimer of wild-type EGFR.
30. PLC-gamma 1 binds to p-EGFRvIII mutant: PLCG1 [plasma membrane] [plasma membrane] + p-5Y-EGFRvIII mutant dimer [plasma membrane] [plasma membrane] => p-5Y-EGFRvIII:PLCG1 [plasma membrane] [plasma membrane]
   Reactome R-HSA-5637792, DOID:162, PMID 17372273
   Tyrosine residue Y992 (corresponding to Y1016 when counting from the first amino acid of the EGFR precursor, prior to cleavage of the 24-amino acid signal peptide at the N-terminus), a docking site for PLC-gamma 1 (PLCG1), is phosphorylated in EGFRvIII cancer mutant and expected to recruit PLC-gamma 1 in the same way as the wild-type EGFR receptor (Grandal et al. 2007).
31. Binding of PI3K to complex of GRB2:GAB1 and p-EGFRvIII: p-5Y-EGFRvIII:GRB2:GAB1 [plasma membrane] [plasma membrane] + PIK3CA:PIK3R1 [cytosol] [cytosol] => p-5Y-EGFRvIII:GRB2:GAB1:PI3K [plasma membrane] [plasma membrane]
   Reactome R-HSA-5637765, DOID:162, PMID 10648629
   EGFRvIII cancer mutant is assumed to recruit the PI3K complex PIK3CA:PIK3R1 in a manner similar to wild-type EGFR (Rodrigues et al. 2000).
32. SOS-mediated nucleotide exchange of RAS (mediated by GRB2:SOS1 in complex with ligand-responsive p-6Y-EGFR mutants): p21 RAS:GDP [plasma membrane] [plasma membrane] + GTP [cytosol] [cytosol] => p21 RAS:GTP [plasma membrane] [plasma membrane] + GDP [cytosol] [cytosol]
   catalyst: Ligand-responsive p-6Y-EGFR mutants:GRB2:SOS1 [plasma membrane] [plasma membrane]
   Reactome R-HSA-1225951, GO:0005085, DOID:162, PMID 15284455, PMID 16024644, PMID 15118125
   Based on the wild-type EGFR signaling, it is assumed that the guanine nucleotide exchange factor SOS1 interacts with phosphorylated EGFR mutants through the adaptor protein, GRB2. Upon formation of this complex, SOS1 activates RAS by promoting GDP release and GTP binding. Although this reaction has not been directly confirmed for EGFR cancer mutants, activation of RAF/MAP kinase cascade has been demonstrated, through detection of phosphorylated ERK1/2, in cells expressing EGFR L858R mutant (Sordella et al. 2004, Paez et al. 2004, Shimamura et al. 2005), EGFR E746_A750del mutant (Sordella et al. 2004, Shimamura et al. 2005), EGFR L747_P753delinsS mutant (Sordella et al. 2004) and EGFR E746_A750del;T790M double mutant (Shimamura et al. 2005).
33. EGFRvIII mutant binds chaperone proteins HSP90 and CDC37: CDC37 [cytosol] [cytosol] + EGFRvIII [plasma membrane] [plasma membrane] + HSP90 [cytosol] [cytosol] => EGFRvIII mutant:HSP90:CDC37 [plasma membrane] [plasma membrane]
   Reactome R-HSA-1247999, DOID:162, PMID 12471035
   Association of EGFRvIII mutant with HSP90 chaperone protein and its co-chaperone CDC37 is necessary for the proper functioning of mutant EGFR.
34. Trans-autophosphorylation of activated ligand-responsive EGFR mutant dimers: 12 ATP [cytosol] [cytosol] + Active dimers of ligand-responsive EGFR mutants [plasma membrane] [plasma membrane] => 12 ADP [cytosol] [cytosol] + Ligand-responsive p-6Y-EGFR mutant dimers [plasma membrane] [plasma membrane]
   catalyst: Active dimers of ligand-responsive EGFR mutants [plasma membrane] [plasma membrane]
   Reactome R-HSA-1169421, GO:0004713, EC 2.7.10.2, DOID:162, PMID 17349580, PMID 16777603, PMID 15284455, PMID 17177598
   The cytoplasmic domain of EGFR contains tyrosine, serine and threonine phosphorylation sites. Activation of ligand-responsive EGFR mutants through spontaneous or EGF-induced dimerization results in trans-autophosphorylation of 5 tyrosine residues (Y1016 i.e. Y992 in the mature protein, Y1092 i.e. Y1068 in the mature protein, Y1110 i.e. Y1086 in the mature protein,Y1172 i.e. Y1148 in the mature protein and Y1197 i.e. Y1173 in the mature protein), which enables constitutive receptor signaling as it provides specific binding sites for cytosolic target proteins involved in signal transduction (Zhang et al. 2006, Yun et al. 2007, Sordella et al. 2004, Lee et al. 2006). Tyrosine residue Y1069 i.e. Y1045 in the mature protein, involved in EGFR down-regulation, is usually phosphorylated in ligand-
35. SOS-mediated nucleotide exchange of RAS (mediated by GRB2:SOS1 in complex with p-EGFRvIII): p21 RAS:GDP [plasma membrane] [plasma membrane] + GTP [cytosol] [cytosol] => p21 RAS:GTP [plasma membrane] [plasma membrane] + GDP [cytosol] [cytosol]
   catalyst: p-5Y-EGFRvIII:GRB2:SOS1 [plasma membrane] [plasma membrane]
   Reactome R-HSA-5637806, GO:0005085, DOID:162, PMID 8530489
   Based on the wild-type EGFR signaling, it is assumed that the guanine nucleotide exchange factor SOS1 interacts with phosphorylated EGFRvIII mutant through the adaptor protein, GRB2. Upon formation of this complex, SOS1 activates RAS by promoting GDP release and GTP binding. Although this reaction has not been directly confirmed for EGFRvIII cancer mutant, RAS-MAPK signaling cascade is activated in cells expressing EGFRvIII (Montgomery et al.1995).
36. Ligand-independent dimerization of EGFRvIII mutant: 2 EGFRvIII mutant:HSP90:CDC37 [plasma membrane] [plasma membrane] => EGFRvIII mutant dimer [plasma membrane] [plasma membrane]
   Reactome R-HSA-1248002, DOID:162, PMID 11087732
   EGFRvIII mutant lacks the ligand binding domain and is therefore unable to bind EGFR ligands, but is able to dimerize spontaneously. Self-dimerization may be dependent on N-linked glycosylation.
37. EGFRvIII does not bind CBL: p-5Y-EGFRvIII mutant dimer [plasma membrane] [plasma membrane] + 2 CBL [cytosol] [cytosol] => (nothing)
   Reactome R-HSA-5637794, DOID:162, PMID 16969069, PMID 17372273
   In EGFRvIII mutant, Y1069 (i.e. Y1045 in the mature protein) is not phosphorylated (Han et al. 2006, Grandal et al. 2007). Han et al. detected no CBL binding to EGFRvIII mutant (Han et al. 2006), while Grandal et al. detected very little binding, which they explained by indirect recruitment of CBL to EGFRvIII through GRB2 (Grandal et al. 2007).
38. Binding of SHC1 to p-6Y-EGFR mutants: Ligand-responsive p-6Y-EGFR mutant dimers [plasma membrane] [plasma membrane] + SHC1 [cytosol] [cytosol] => Ligand-responsive p-6Y-EGFR mutants:SHC1 [plasma membrane] [plasma membrane]
   Reactome R-HSA-1225947, DOID:162, PMID 15284455, PMID 16187797, PMID 17372273, PMID 16969069, PMID 17712310, PMID 17646646
   SHC1 (Src homology 2 domain-containing transforming protein) is known to bind two phosphorylated tyrosine docking sites of EGFR: Y1148 and Y1173 (corresponding to Y1172 and Y1197 when counting from the first amino acid of EGFR precursor, before the cleavage of the 24-amino acid signal peptide at the N-terminus takes place). Phosphorylation of Y1173 tyrosine residue was directly demonstrated in the following EGFR cancer mutants: EGFR L858R mutant (Sordella et al. 2004, Greulich et al. 2005); EGFR G719S mutant (Greulich et al. 2005); EGFR L747_P753delinsS mutant (Sordella et al. 2004); EGFR L747_A750delinsP (Greulich et al. 2005); EGFRvIII mutant (Han et al. 2006, Grandal et al. 2007); EGFR D770_N771insNPG mutant (Greulich et al. 2005, Xu et al. 2007); EGFR N771_H773dup mutant (Xu et al. 200
39. EGF-induced dimerization of ligand-responsive EGFR mutants: 2 EGF:Ligand-responsive EGFR mutants:HSP90:CDC37 [plasma membrane] [plasma membrane] => EGF:Ligand-responsive EGFR mutants dimer [plasma membrane] [plasma membrane]
   Reactome R-HSA-1220613, DOID:162, PMID 16777603, PMID 16187797, PMID 17349580, PMID 19560417
   Although ligand-responsive EGFR mutants dimerize spontaneously, dimerization is increased in the presence of EGF.
40. Binding of PI3K to complex of GRB2:GAB1 and ligand-responsive p-6Y-EGFR mutants: PIK3CA:PIK3R1 [cytosol] [cytosol] + Ligand-responsive p-6Y-EGFR mutants:GRB2:GAB1 [plasma membrane] [plasma membrane] => Ligand-responsive p-6Y-EGFR mutants:GRB2:GAB1:PI3K [plasma membrane] [plasma membrane]
   Reactome R-HSA-1226012, DOID:162, PMID 15284455
   EGFR cancer mutants are assumed to recruit the PI3K complex PIK3CA:PIK3R1 in a manner similar to wild-type EGFR.
41. Non-covalent tyrosine kinase inhibitors bind and inactivate sensitive ligand-responsive EGFR cancer mutants: Active dimers of ligand-responsive EGFR mutants [plasma membrane] [plasma membrane] + 2 Non-covalent EGFR tyrosine kinase inhibitors [cytosol] [cytosol] => Resistant ligand-responsive EGFR mutants [plasma membrane] [plasma membrane] + Sensitive ligand-responsive EGFR mutants:Non-covalent EGFR TKIs [plasma membrane] [plasma membrane]
   Reactome R-HSA-1220610, DOID:162, PMID 17349580, PMID 17177598
   Non-covalent (reversible) tyrosine kinase inhibitors (TKIs), erlotinib, gefitinib, lapatinib and vandetanib, selectively inhibit EGFR-stimulated tumor cell growth by blocking EGFR mutant autophosphorylation through competitive inhibition of ATP binding to the kinase domain. A number of EGFR kinase domain mutants and extracellular domain point mutants show increased senistivity to non-covalent TKIs compared with the wild-type EGFR. EGFR kinase domain mutants may be resistant to non-covalent TKIs due to primary or secondary mutations in the kinase domain that increase the affinity of the kinase domain for ATP, such as small insertions within exon 20, and substituion of threonine 790 with methionine (T790M).
42. Conversion of PIP2 to PIP3 by PI3K bound to ligand-responsive p-6Y-EGFR mutants: ATP [cytosol] [cytosol] + PI(4,5)P2 [plasma membrane] [plasma membrane] => PI(3,4,5)P3 [plasma membrane] [plasma membrane] + ADP [cytosol] [cytosol]
   catalyst: Ligand-responsive p-6Y-EGFR mutants:GRB2:GAB1:PI3K [plasma membrane] [plasma membrane]
   Reactome R-HSA-1226014, GO:0046934, EC 2.7.1.153, DOID:162, PMID 15284455, PMID 16024644, PMID 17712310, PMID 16187797, PMID 17177598, PMID 15118125
   The kinase activity of PI3K mediates the phosphorylation of PIP2 to form PIP3. It is assumed that EGFR cancer mutants induce PI3K/AKT signaling in a manner similar to wild-type EGFR. Phosphorylation of AKT on serine residue S473, and therby activation of PI3K/AKT signaling cascade, has been directly demonstrated in cells expressing the following EGFR cancer mutants: EGFR L858R mutant (Sordella et al. 2004, Paez et al. 2004, Greulich et al. 2005, Shimamura et al. 2005); EGFR G719S mutant (Greulich et al. 2005); EGFR E746_A750del mutant (Sordella et al. 2004, Shimamura et al. 2005); EGFR L747_P753insS mutant (Sordella et al. 2004); EGFR L747_A750delinsP mutant (Greulich et al. 2005); EGFR L861Q mutant (Lee et al. 2006); EGFR D770_N771insNPG mutant (Greulich et al. 2005, Xu et al. 2007); EGFR